Equation: 2-hydroxy-3-methylhexadecanoyl-CoA = 2-methylpentadecanal + formyl-CoA
Left side:
- 2-hydroxy-3-methylhexadecanoyl-CoA [2-hydroxy-3-methylhexadecanoyl-CoA(4−)]: CHEBI:58784; formula C38H64N7O18P3S, charge -4; SMILES CCCCCCCCCCCCCC(C)C(O)C(=O)SCCNC(=O)CCNC(=O)[C@H](O)C(C)(C)COP(=O)([O-])OP(=O)([O-])OC[C@H]1O[C@@H](n2cnc3c(N)ncnc32)[C@H](O)[C@@H]1OP(=O)([O-])[O-]
Right side:
- 2-methylpentadecanal: CHEBI:49190; formula C16H32O, charge 0; SMILES CCCCCCCCCCCCCC(C)C=O
- formyl-CoA [formyl-CoA(4−)]: CHEBI:57376; formula C22H32N7O17P3S, charge -4; SMILES CC(C)(COP(=O)([O-])OP(=O)([O-])OC[C@H]1O[C@@H](n2cnc3c(N)ncnc32)[C@H](O)[C@@H]1OP(=O)([O-])[O-])[C@@H](O)C(=O)NCCC(=O)NCCSC=O
Reaction SMILES (left to right): CCCCCCCCCCCCCC(C)C(O)C(=O)SCCNC(=O)CCNC(=O)[C@H](O)C(C)(C)COP(=O)([O-])OP(=O)([O-])OC[C@H]1O[C@@H](N2C=NC3=C2N=CN=C3N)[C@H](O)[C@@H]1OP(=O)([O-])[O-]>>[H]C(=O)C(C)CCCCCCCCCCCCC.[H]C(=O)SCCNC(=O)CCNC(=O)[C@H](O)C(C)(C)COP(=O)([O-])OP(=O)([O-])OC[C@H]1O[C@@H](N2C=NC3=C2N=CN=C3N)[C@H](O)[C@@H]1OP(=O)([O-])[O-]
Status: approved, chemically balanced.
Specific form of: a 2-hydroxy-3-methyl fatty acyl-CoA = a 2-methyl-branched fatty aldehyde + formyl-CoA (RHEA:25375)

Enzymes curated in Swiss-Prot (4 proteins, 4 organisms):
- Homo sapiens (Human): HACL1 (Q9UJ83; physiological direction left-to-right; experimental; PMID:10468558, PMID:21708296)
- Rattus norvegicus (Rat): Hacl1 (Q8CHM7; physiological direction left-to-right; experimental; PMID:10468558)
- Dictyostelium discoideum (Social amoeba): hacl1 (Q54DA9; physiological direction left-to-right; by similarity)
- Mus musculus (Mouse): Hacl1 (Q9QXE0; physiological direction left-to-right; by similarity)

Literature: PMID:10468558

Enzyme classification: EC 4.1.2.63, 2-hydroxyacyl-CoA lyase
Gene Ontology function: GO:0106359 2-hydroxyacyl-CoA lyase activity
Cross-references: MetaCyc RXN-14105
Rhea entry RHEA:25379.
